Possible Homo sapiens genes, matched automatically to the figure's text: RHOA, RAC1, RHOG, LIMK1, PUM2, SOX2, MECP2, BDNF, MIB1, MIR15A, MIR1322

Caption: miRNAs modulating dendrite morphogenesis converge by targeting components of the actin remodeling complex and cross talk with each other via neuronal activity-dependent gene regulatory networks. (A) miRNA-124, miR-132, miR-134, and miR-138 have divergent effects on dendrite morphogenesis by targeting different components of the actin remodeling pathway. miRNA-124 and miR-134 reduce the activity of RAC1/LIMK1 signaling, whereby miR-124 targets RhoG and miR-134 targets Limk1. miRNA-132, in contrast, increases RAC1/LIMK1 activity by inhibiting p250Gap-mediated repression of RAC1. miRNA-138 increases Gα12/13 palmitoylation and downstream RhoA signaling by targeting the mRNA coding for the depalmitoylation enzyme APT1. An additional target of miR-134 is the translational repressor PUM2 (Pumilio2) through which miR-134 promotes overall dendritogenesis. (B) Many of the miRNAs modulating dendrite morphogenesis engage in regulatory circuits with transcription regulators that respond to neuronal activity. One such regulatory circuit is formed around miR-132 (highlighted in blue), whose expression is induced by CREB downstream of neuronal activity. miRNA-132 itself may influence CREB activation via interfering with MECP2-induced expression of Bdnf, which forms a positive feedback loop with CREB. The regulation of miR-134 expression (in orange) seems to be more complex: miR-134 expression was found to be induced by MEF2 downstream of neuronal activity and inhibited by MECP2, which interferes with pri-miR-134 processing. miRNA-134, in turn, targets Creb and may thereby provide a negative feedback signal for activity-induced gene expression and also influence miR-132 transcription. Another regulatory hub involves miR-15a (in green), the expression of which is inhibited by MECP2. miRNA-15a targets Bdnf mRNA, thereby providing an alternative route through which MECP2 promotes Bdnf expression. MECP2 further represses expression of miR-137 by cooperating with SOX2. miRNA-137 inhibits neuronal maturation and dendrite morphogenesis by targeting the ubiquitin ligase MIB1.
Paper: MicroRNAs Engage in Complex Circuits Regulating Adult Neurogenesis. Laura Stappert, et al. Front Neurosci. 2018;12:707. PMC6230569, F4
Pathway figure: miRNAs modulating dendrite morphogenesis converge
